small subunit ribosomal protein S26
KEGG ortholog K17405
Symbol: MRPS26

Pathways:
* Ribosome (map03010)

Functional classification:
* KEGG Orthology (KO) > Brite Hierarchies > Protein families: genetic information processing > Ribosome
* Ribosome > Ribosomal proteins > Mitochondria/ Chloroplast > Small subunit
* Ribosomal proteins [br01610.html] > Ribosomal proteins in prokaryotes and eukaryotes

Genes in model organisms:
* Homo sapiens (human): MRPS26
* Mus musculus (house mouse): Mrps26
* Drosophila melanogaster (fruit fly): mRpS26
* Caenorhabditis elegans (nematode): mrps-26
* Rattus norvegicus (rat): Mrps26
* Danio rerio (zebrafish): mrps26

Cross-references:
* GO: 0005763

References:
* Cavdar Koc E et al. The small subunit of the mammalian mitochondrial ribosome. Identification of the full complement of ribosomal proteins present. J Biol Chem 276:19363-74 (2001) doi:10.1074/jbc.M100727200
